Pathway: pyridoxal 5'-phosphate biosynthesis
Organism: Methanoregula boonei (strain DSM 21154 / JCM 14090 / 6A8)

Class: Cofactor biosynthesis

Member: Pyridoxal 5'-phosphate synthase subunit PdxT, gene pdxT (Mboo_0009), UniProt A7I472, EC 4.3.3.6, 3.5.1.2
  aldehydo-D-ribose 5-phosphate + D-glyceraldehyde 3-phosphate + L-glutamine = pyridoxal 5'-phosphate + L-glutamate + phosphate + 3 H2O + H(+) [RHEA:31507]
  L-glutamine + H2O = L-glutamate + NH4(+) [RHEA:15889]
  Evidence for the pathway: by sequence model
